# CCR4-NOT transcription complex subunit 6 (gene CNOT6, UniProt Q9ULM6, HMDBP08708, locus 5q35.3); also called CCR4 carbon catabolite repression 4-like, Carbon catabolite repressor protein 4 homolog, Cytoplasmic deadenylase

Organism: Homo sapiens
EC: 3.1.13.4
Location: Cytoplasm (Probable); Nucleus (Probable)
General function: Involved in protein binding
Specific function: Poly(A) nuclease involved in mRNA decay mediated by the major-protein-coding determinant of instability (mCRD) of the FOS gene in the cytoplasm. Has 3'-5' RNase activity. The CCR4-NOT complex functions as general transcription regulation complex
Domains: Exo_endo_phos (PF03372), LRR_1 (PF00560)

## Associated metabolites
Magnesium

## Gene Ontology
Function: binding; protein binding

## References
PMID 15489334, PMID 10574462, PMID 11747467, PMID 11889047, PMID 15314026